Pathway: CTP biosynthesis via de novo pathway
Organism: Rhodopseudomonas palustris (strain BisB5)

Class: Pyrimidine metabolism

Sub-pathway: UDP from UMP (UMPK route)
Step 1 of 1: Uridylate kinase, gene pyrH (RPD_2855), UniProt Q136A6, EC 2.7.4.22
  UMP + ATP = UDP + ADP [RHEA:24400]
  Regulation: Inhibited by UTP.
  Location: Cytoplasm
  Function: Catalyzes the reversible phosphorylation of UMP to UDP.
  Evidence for the pathway: by sequence model

Sub-pathway: CTP from UDP
Step 2 of 2: CTP synthase, gene pyrG (RPD_2824), UniProt Q136D7, EC 6.3.4.2
  UTP + L-glutamine + ATP + H2O = CTP + L-glutamate + ADP + phosphate + 2 H(+) [RHEA:26426]
  L-glutamine + H2O = L-glutamate + NH4(+) [RHEA:15889]
  UTP + NH4(+) + ATP = CTP + ADP + phosphate + 2 H(+) [RHEA:16597]
  Regulation: Allosterically activated by GTP, when glutamine is the substrate; GTP has no effect on the reaction when ammonia is the substrate. The allosteric effector GTP functions by stabilizing the protein conformation that binds the tetrahedral intermediate(s) formed during glutamine hydrolysis. Inhibited by the product CTP, via allosteric rather than competitive inhibition.
  Evidence for the pathway: by sequence model
